Lrig2 (MGI:MGI:2443718)
Organism: Mus musculus
Type: Gene Ontology causal activity model

Annotated activities:
- Lrig2 acts causally upstream of or within negative regulation of axon regeneration [mutant phenotype: PMID 26651291]
- Lrig2 acts causally upstream of or within regulation of axon regeneration [genetic interaction: PMID 26651291]
- Lrig2 acts causally upstream of or within negative regulation of membrane protein ectodomain proteolysis [mutant phenotype: PMID 26651291]
- Lrig2 acts causally upstream of or within positive regulation of protein localization to cell surface [mutant phenotype: PMID 26651291]
- Lrig2 acts causally upstream of or within innervation (occurs in cochlea) [genetic interaction: PMID 24086156]
- Lrig2 acts causally upstream of or within regulation of platelet-derived growth factor receptor signaling pathway [genetic interaction: PMID 24023893]
- Lrig2 acts causally upstream of or within sensory perception of sound [mutant phenotype: PMID 24086156]
- Lrig2 acts causally upstream of or within regulation of neuron migration [genetic interaction: PMID 26651291]
- Lrig2 acts causally upstream of or within negative regulation of neuron projection development [genetic interaction: PMID 26651291]
- Lrig2 has protein binding; input Ncam1 [physical interaction: PMID 26651291]
- Lrig2 has protein binding; input Sema4d [physical interaction: PMID 26651291]
- Lrig2 has signaling receptor binding; input Neo1; occurs in brain; occurs in neuron [physical interaction: PMID 26651291]
Other statements:
- Lrig2 (located in intracellular vesicle (part of growth cone)) [direct assay: PMID 26651291]
- Lrig2 (located in membrane (part of neuron)) [direct assay: PMID 26651291]